FUS1 (SGD:S000000532)
Organism: Saccharomyces cerevisiae S288C
Type: Gene Ontology causal activity model

Annotated activities:
- FUS1 has no recorded molecular function [no data found: GO_REF:0000015]
- FUS1 acts in cytogamy [genetic interaction: PMID 3302672]
- FUS1 acts in maintenance of protein location in cell cortex [mutant phenotype: PMID 18474625]
Other statements:
- FUS1 (located in endoplasmic reticulum) [high throughput direct assay: PMID 26928762]
- FUS1 (located in mating projection tip) [direct assay: PMID 12374868]
- FUS1 (located in plasma membrane) [direct assay: PMID 2690078]